3-dehydroquinate biosynthesis I (MetaCyc pathway)

2 reactions in ModelSEED biochemistry, ordered through shared intermediates.

1. H2O + Phosphoenolpyruvate + D-Erythrose4-phosphate => Phosphate + DAHP
  Phosphoenolpyruvate:D-erythrose-4-phosphate C-(1-carboxyvinyl)transferase (phosphate hydrolysing, 2-carboxy-2-oxoethyl-forming), rxn01332; EC 2.5.1.54, 4.1.2.15; dG'0 -17.0 +/- 0.6 kcal/mol (eQuilibrator)
2. DAHP => Phosphate + 5-Dehydroquinate
  2-Dehydro-3-deoxy-D-arabino-heptonate 7-phosphate phosphate-lyase (cyclyzing), rxn02212; EC 4.2.3.4

Classes: 3-Dehydroquinate Biosynthesis; L-phenylalanine Biosynthesis; Chorismate Biosynthesis; L-tryptophan Biosynthesis; L-tyrosine Biosynthesis; Aromatic Compound Biosynthesis; Proteinogenic Amino Acid Biosynthesis; Amino Acid Biosynthesis

Contained in: chorismate biosynthesis I; superpathway of L-phenylalanine biosynthesis; superpathway of L-tyrosine biosynthesis; superpathway of L-tryptophan biosynthesis; superpathway of aromatic amino acid biosynthesis; superpathway of chorismate metabolism